Pathway figure: Top regulatory effect predicted by Ingenuity Pathway Analysis within Fayoumis at 6 dpi comparison
Paper: Distinct transcriptomic response to Newcastle disease virus infection during heat stress in chicken tracheal epithelial tissue. Perot Saelao, et al. Sci Rep. 2021;11:7450. PMC8018950, F3
Possible Mus musculus genes, matched automatically to the figure's text: Foxp3, Il33, Irf8, Fos, Abcg1, Nfil3, Mapk9

Caption: Top regulatory effect predicted by Ingenuity Pathway Analysis within Fayoumis at 6 dpi comparison. Blue (inhibited) and orange (activated) lines represent relationships with upstream regulators at the top of the figure with differentially expressed genes at center, and diseases/functions. Genes in green indicated down-regulation, while red signifies up-regulation.
